# pyridinol guanylyltransferase
EC 2.7.7.109
Also called: hcgB (gene name)

Reactions in KEGG
- GTP + 6-Carboxymethyl-3,5-dimethyl-4-hydroxypyridin-2-ol <=> Guanylylpyridinol + Diphosphate (R13518)

Orthologs
- pyridinol guanylyltransferase (hcgB, K28007)
